Compound: Empagliflozin
KEGG compound C22194

Properties:
Formula: C23H27ClO7
Exact mass: 450.1445
Mol weight: 450.9093

Classification:
Glycosides > C-glycosides

Comment:
Same as: D10459

Cross-references:
PubChem: 405226385
PDB-CCD: 7R3[PDBj]
